PI3K-Akt-mTORC1 pathway and control of autophagy
Metabolic Stress in Autophagy and Cell Death Pathways. Brian J. Altman, et al. Cold Spring Harb Perspect Biol. 2012 Sep;4(9):a008763. PMC3428762, Figure 1

The PI3K-Akt-mTORC1 pathway and control of autophagy. PI3K is induced downstream from growth factor input and activates Akt and mTORC1. Akt supports the localization of nutrient transporters to the cell surface and maintains nutrient uptake. mTORC1 both supports protein translation and inhibits autophagy through phosphorylation of ULK1 and ULK2. AMPK, activated under energetic stress, inhibits mTORC1 and directly associates with ULK1/2 to activate autophagy.

Possible Homo sapiens genes, matched automatically to the figure's text: MTOR, PRKAB2, PRKAG2, PRKAG1, PIK3CD, AKT2, PIK3R3, PRKAB1, PRKAG3, RPTOR, PIK3CB, PRKAA2, PRKAA1, AKT1, PIK3R6, PIK3CG, AKT3, PIK3CA, ULK2, ULK1, PIK3R5, PIK3R4
